Reaction: H2O + L-Thioarginine <-> Urea + (2S)-2-Amino-5-mercaptopentanoate (SABIO-RK)
MetaNetX Reaction: MNXR133831

Rattus norvegicus: arginase (EC 3.5.3.1), Arg1 (P07824). Source: Synthesis and evaluation of alternative substrates for arginase (PMID 12020133).
  - H2O + L-Thioarginine => (2S)-2-Amino-5-mercaptopentanoate + Urea; tissue liver; recombinant; pH 9; concentration(L-Thioarginine) 0.0003 to 0.006 M, kcat/Km(L-Thioarginine) 6e+05 M^-1 s^-1, concentration(unknown compound) 0.042 mg/ml, Km(L-Thioarginine) 0.0005 ± 0.0001 M, kcat 300 ± 28.33 s^-1
Rattus norvegicus: arginase (EC 3.5.3.1), Arg1 (P07824). Source: Probing the role of the hyper-reactive histidine residue of arginase (PMID 16266687).
  - L-Thioarginine + H2O => Urea + (2S)-2-Amino-5-mercaptopentanoate; tissue liver; cofactor Mn2+; kcat 380 ± 38 s^-1, concentration(Mn2+) 0.0001 M, Km(L-Thioarginine) 0.001 ± 0.0002 M, concentration(L-Thioarginine) 0.0003 to 0.006 M
  - H2O + L-Thioarginine => (2S)-2-Amino-5-mercaptopentanoate + Urea; tissue liver; cofactor Mn2+; Km(L-Thioarginine) 0.0013 ± 0.0001 M, kcat 10 ± 0.3 s^-1, concentration(L-Thioarginine) 0.0003 to 0.006 M, concentration(Mn2+) 0.0001 M
  - H2O + L-Thioarginine => Urea + (2S)-2-Amino-5-mercaptopentanoate; tissue liver; cofactor Mn2+; kcat 6.2 ± 0.5 s^-1, concentration(L-Thioarginine) 0.0003 to 0.006 M, concentration(Mn2+) 0.0001 M, Km(L-Thioarginine) 0.0018 ± 0.0003 M
  - L-Thioarginine + H2O => (2S)-2-Amino-5-mercaptopentanoate + Urea; tissue liver; cofactor Mn2+; concentration(Mn2+) 0.0001 M, concentration(L-Thioarginine) 0.0003 to 0.006 M, Km(L-Thioarginine) 0.001 ± 0.0003 M, kcat 6 ± 0.8 s^-1
  - H2O + L-Thioarginine => Urea + (2S)-2-Amino-5-mercaptopentanoate; tissue liver; cofactor Mn2+; concentration(L-Thioarginine) 0.0003 to 0.006 M, kcat 10.3 ± 0.5 s^-1, concentration(Mn2+) 0.0001 M, Km(L-Thioarginine) 0.0016 ± 0.0002 M
  - H2O + L-Thioarginine => (2S)-2-Amino-5-mercaptopentanoate + Urea; tissue liver; cofactor Mn2+; Km(L-Thioarginine) 0.001 ± 0.0003 M, concentration(Mn2+) 0.0001 M, concentration(L-Thioarginine) 0.0003 to 0.006 M, kcat 9.7 ± 1.5 s^-1
  - H2O + L-Thioarginine => (2S)-2-Amino-5-mercaptopentanoate + Urea; tissue liver; cofactor Mn2+; concentration(L-Thioarginine) 0.0003 to 0.006 M, concentration(Mn2+) 0.0001 M, Km(L-Thioarginine) 0.0015 ± 0.0002 M, kcat 5 ± 0.4 s^-1
  - H2O + L-Thioarginine => Urea + (2S)-2-Amino-5-mercaptopentanoate; tissue liver; cofactor Mn2+; concentration(L-Thioarginine) 0.0003 to 0.006 M, concentration(Mn2+) 0.0001 M, Km(L-Thioarginine) 0.0016 ± 0.0004 M, kcat 3.5 ± 0.5 s^-1
  - H2O + L-Thioarginine => (2S)-2-Amino-5-mercaptopentanoate + Urea; tissue liver; cofactor Mn2+; concentration(Mn2+) 0.0001 M, concentration(L-Thioarginine) 0.0003 to 0.006 M, kcat 2.2 ± 0.3 s^-1, Km(L-Thioarginine) 0.001 ± 0.0002 M
  - H2O + L-Thioarginine => (2S)-2-Amino-5-mercaptopentanoate + Urea; tissue liver; cofactor Mn2+; Km(L-Thioarginine) 0.00043 ± 4e-05 M, kcat 3.2 ± 0.1 s^-1, concentration(Mn2+) 0.0001 M, concentration(L-Thioarginine) 0.0003 to 0.006 M
  - L-Thioarginine + H2O => Urea + (2S)-2-Amino-5-mercaptopentanoate; tissue liver; cofactor Mn2+; concentration(L-Thioarginine) 0.0003 to 0.006 M, kcat 8.2 ± 0.7 s^-1, Km(L-Thioarginine) 0.0008 ± 0.00015 M, concentration(Mn2+) 0.0001 M
  - H2O + L-Thioarginine => Urea + (2S)-2-Amino-5-mercaptopentanoate; tissue liver; cofactor Mn2+; concentration(L-Thioarginine) 0.0003 to 0.006 M, Km(L-Thioarginine) 0.0004 ± 6e-05 M, concentration(Mn2+) 0.0001 M, kcat 0.55 ± 0.03 s^-1
  - H2O + L-Thioarginine => Urea + (2S)-2-Amino-5-mercaptopentanoate; tissue liver; cofactor Mn2+; concentration(L-Thioarginine) 0.0003 to 0.006 M, Km(L-Thioarginine) 0.0007 ± 7e-05 M, kcat 9.9 ± 0.1 s^-1, concentration(Mn2+) 0.0001 M